Organism: Homo sapiens
Specific function: Facilitative glucose transporter (By similarity).

## Gene Ontology
Biological process: carbohydrate transport; transmembrane transport
Cellular component: integral to membrane; plasma membrane; endomembrane system; perinuclear region of cytoplasm
Molecular function: substrate-specific transmembrane transporter activity

Protein: Solute carrier family 2, facilitated glucose transporter member 12 (gene SLC2A12, UniProt Q8TD20, HMDBP11762, locus 6q23.2); also called Glucose transporter type 12, GLUT-12